Organism: Homo sapiens

Regulation collected from pathway and interaction resources:
1. PIK3CG (Phosphatidylinositol 4,5-bisphosphate 3-kinase catalytic subunit gamma isoform) acts on [this gene product] [Kinexus; PMID 12502714]
2. Signalling regulators without a cited paper, each activates [this gene product]: CCL11, CCR3, FPR1, GNA15, GNAI1, GNAS, GNB1, GNGT1, S1PR1 [Wang]
3. AR (Androgen receptor) regulates transcription of [this gene product] [HTRIdb; PMID 20610535]
4. Small molecules without a cited paper, each acts on [this gene product]: 53235510, 56649450 [CancerDrugsDB]

Intercellular roles and location: intracellular, receptor

Target: PIK3C2G
Identifier: O75747
Protein name: Phosphatidylinositol 3-kinase C2 domain-containing subunit gamma